Compound: Glycobismine A
KEGG compound C10685

## Properties
  Formula: C37H34N2O6
  Exact mass: 602.2417
  Mol weight: 602.6757

## Classification
  Phytochemical compounds > Alkaloids > Alkaloids derived from tryptophan and anthranilic acid > Acridone alkaloids

## Cross-references
  CAS: 91147-20-5
  PubChem: 12868
  ChEBI: 5462
  KNApSAcK: C00002165
  3DMET: B05463
  NIKKAJI: J387.249A
